CNTN
Organism: Homo sapiens
Source: CellChatDB, pathway

Members (7):
1. CNTN1, CNTN2, L1CAM, NFASC, NOTCH1, NOTCH2, NRCAM